Azin1 (MGI:MGI:1859169)
Organism: Mus musculus
Type: Gene Ontology causal activity model

Annotated activities:
- Azin1 acts causally upstream of or within polyamine metabolic process [PMID 10698696]
- Azin1 has ornithine decarboxylase activator activity [PMID 16916800]